MNXR161150: Phospholipid: diacylglycerol acyltransferase (20:5(5Z,8Z,11Z,14Z,17Z)/20:5(5Z,8Z,11Z,14Z,17Z)/18:2(9Z,12Z))

Reaction: 1,2-Diacyl-sn-glycerol(20:5(5Z,8Z,11Z,14Z,17Z)/20:5(5Z,8Z,11Z,14Z,17Z)) + Phosphatidylcholine(16:1(9Z)/18:2(9Z,12Z)) = 1-16:1(9Z)-2-lysophosphatidylcholine + Triacylglycerol (20:5(5Z,8Z,11Z,14Z,17Z)/20:5(5Z,8Z,11Z,14Z,17Z)/18:2(9Z,12Z))
Not balanced or not checked.
Compounds:
- 1,2-Diacyl-sn-glycerol(20:5(5Z,8Z,11Z,14Z,17Z)/20:5(5Z,8Z,11Z,14Z,17Z)) (MNXM1091561; biggM:12dgr205n3)
- Phosphatidylcholine(16:1(9Z)/18:2(9Z,12Z)) (MNXM1093737; biggM:pc1619Z182n6)
- 1-16:1(9Z)-2-lysophosphatidylcholine (MNXM1091650; biggM:1agpc161)
- Triacylglycerol (20:5(5Z,8Z,11Z,14Z,17Z)/20:5(5Z,8Z,11Z,14Z,17Z)/18:2(9Z,12Z)) (MNXM1094229; biggM:tag205n3205n3182n6)

The same reaction in each source database:
- BiGG PLDAGAT_EPA_EPA_LNA_PC_3_c (Phospholipid: diacylglycerol acyltransferase (20:5(5Z,8Z,11Z,14Z,17Z)/20:5(5Z,8Z,11Z,14Z,17Z)/18:2(9Z,12Z))): 1-16:1(9Z)-2-lysophosphatidylcholine + Triacylglycerol (20:5(5Z,8Z,11Z,14Z,17Z)/20:5(5Z,8Z,11Z,14Z,17Z)/18:2(9Z,12Z)) = 1,2-Diacyl-sn-glycerol(20:5(5Z,8Z,11Z,14Z,17Z)/20:5(5Z,8Z,11Z,14Z,17Z)) + Phosphatidylcholine(16:1(9Z)/18:2(9Z,12Z))
